Mid piece
Organism: Homo sapiens
Source: HPA subcellular, location

Members (345):
ABCB6, ABLIM1, ACADS, ACTR10, ADAM30, ADGB, AFG3L2, AGBL2, AK8, AQP9, ARL13A, ARL13B, ARL2, ARMC9, ARSA, ASIP, ATG16L1, ATG7, ATOH7, ATP2A2, ATP6V0A2, ATP8A2, B9D1, BAD, BAG2, BBS9, BCS1L, BOLL, BRAF, BSG, C16orf78, C4orf17, CACNA2D2, CACNA2D4, CAPN11, CAPN2, CASP8, CATIP, CATSPER3, CATSPERB, CATSPERD, CATSPERE, CATSPERG, CATSPERZ, CBLN1, CBLN2, CBLN4, CBY2, CC2D2A, CCDC136
CCDC181, CCDC183, CCDC34, CCDC40, CCDC65, CCT2, CCT5, CCT8, CDK20, CDK5RAP2, CDKL1, CEP120, CEP135, CEP162, CEP290, CETN1, CETN2, CFAP100, CFAP119, CFAP126, CFAP144, CFAP251, CFAP276, CFAP43, CFAP45, CFAP46, CFAP70, CFAP95, CFAP99, CIMAP1A, CIMAP1D, CIMIP1, CIMIP2A, CKLF, CLGN, CLIP1, CLNS1A, CLTC, CLXN, CNBD2, CNGA1, CNGA3, CPLANE1, CPS1, CPTP, CROCC, CSNK2B, CTNNA1, CXorf66, CYB5R3
DAW1, DBNDD1, DCTN2, DCTN3, DDB1, DIABLO, DKKL1, DNAAF11, DNAAF19, DNAAF4, DNAH12, DNAH17, DNAH3, DNAH6, DNAH7, DNAH8, DNAI1, DNAI2, DNAI3, DNAI4, DNAJB13, DNAL1, DNALI1, DNHD1, DRC3, DUSP21, DYDC1, DYNC1H1, DYNC1I2, DYNC2H1, DYNC2LI1, DYNLL1, DYNLL2, DYSF, EFCAB2, EFHC1, EGFR, ENKUR, EPHA6, EPRS1, EXOC3L2, FAM177B, FAM9A, FLACC1, FLAD1, FLT4, FSCB, FSIP2, FYB2, G6PC1
GAS8, GLG1, GNAT1, GOPC, H1-7, HAUS1, HAUS6, HAUS7, HIP1, HPRT1, HSPA5, HUWE1, IFT122, IFT20, IFT22, IFT25, IFT57, IFT88, IMPG1, IQCD, IQCH, IQUB, ITGB6, ITLN1, ITPR2, IZUMO2, KCTD16, KDR, KIF11, KIF12, KIF13A, KIF14, KIF1B, KIF23, KIF2A, KIF2B, KIF4A, KIF4B, KIF5A, KIF9, KLB, KLHL10, KRT31, KRT33A, KRT33B, KRT34, KRT39, LAP3, LCA5, LCA5L
LDHC, LNPK, LRPPRC, LRRC45, LY6K, MAP1A, MAP2K2, MARS1, MDM2, MERTK, MLF1, MOK, MROH2B, MSGN1, MSH4, NBPF1, NBPF10, NBPF11, NBPF12, NBPF14, NBPF15, NBPF19, NBPF20, NBPF26, NBPF8, NBPF9, NDRG1, NDUFA6, NDUFA8, NDUFB11, NSF, NT5C1B, NUBP1, NUDT5, OAZ3, ODAD4, ODF1, ODF2, OR10Q1, OR6P1, PACRG, PAFAH1B1, PARK7, PCNT, PGAM1, PGAM4, PGK1, PGK2, PGRMC1, PGS1
PHC1, PIERCE1, PIK3R3, PKHD1L1, PLPP3, PMFBP1, PNPLA5, POC1A, PPP1CA, PPP1R3D, PPP2R3A, PPP2R5E, PPP4R1, PRKAR2A, PRKCZ, PROM2, PRSS21, PSD3, PSMA4, PSMA6, PSMB5, PSMC4, PSMD10, PSMD5, PSMD7, PTEN, PTPN23, RAB11A, RAB11FIP4, RAB27A, RALGAPA1, RAPGEF4, RBM5, RCVRN, RGS9BP, RIBC2, ROPN1L, RP1, RP2, RPGR, RSPH1, RSPH3, RSPH9, SAXO1, SAXO2, SAXO4, SAXO5, SCAMP2, SEPTIN11, SEPTIN6
SEPTIN8, SFN, SLC22A14, SLC26A7, SLC2A2, SLC2A5, SPAG17, SPAG6, SPATA31F1, SPATA7, SPEF2, SPMIP10, SPMIP2, SPMIP7, SPMIP9, SPZ1, STAT2, STK33, SUGT1, TAF8, TBC1D21, TBC1D30, TCHP, TCTE1, TEKT2, TEKT3, TMEM231, TOPAZ1, TPPP2, TSGA10IP, TTC21B, TTLL6, TTLL9, UBE2A, UBE2B, UNC119B, USH2A, VARS1, VCAN, VPS37A, VPS50, WDR19, WDR54, WRAP73, ZG16